CREB5
Organism: Homo sapiens
Identifier: Q02930
Protein name: Cyclic AMP-responsive element-binding protein 5

Regulation collected from pathway and interaction resources:
CREB5 (Cyclic AMP-responsive element-binding protein 5) activates CREB5 [HINT, HPRD, HuRI, SIGNOR; PMID 8440710, 8378084]
Signalling regulators without a cited paper, each activates CREB5: CAMK1, CAMK1D, CAMK1G, CAMK2A, CAMK2B, CAMK2D, CAMK2G, CAMK4, MAPK1, MAPK11, MAPK12, MAPK13, MAPK14, MAPK3, PRKACA+PRKACB+PRKACG, RPS6KA4, RPS6KA5 [KEGG-MEDICUS]
Signalling regulators without a cited paper, each inhibits CREB5: GSK3B [Wang]
FOXP3 (Forkhead box protein P3) regulates transcription of CREB5 [HTRIdb; PMID 20554955]
MYCN (N-myc proto-oncogene protein) induces transcription of CREB5 [HTRI, HTRIdb, ReMap, DoRothEA confidence B; PMID 16093321]
hsa-miR-182-5p targets the mRNA of CREB5 [miRTarBase; PMID 23249749]
hsa-miR-204-5p targets the mRNA of CREB5 [miRTarBase; PMID 22523078]
hsa-miR-211 targets the mRNA of CREB5 [miRTarBase; PMID 22523078]
hsa-miR-590 targets the mRNA of CREB5 [miRTarBase; PMID 26978739]
hsa-miR-876-5p targets the mRNA of CREB5 [miRTarBase; PMID 32024541]
Binding partners, no direction known: ADAMTSL4 [HuRI, IntAct; PMID 25416956, 32296183]; BATF3 [HINT, HuRI; PMID 33961781]; COL8A1 [HuRI, IntAct; PMID 25416956, 32296183]; EFEMP2 [HuRI, IntAct; PMID 25416956, 32296183]; FOS [HINT, HuRI; PMID 33961781]; FOSB [HINT, HuRI; PMID 33961781]; FOSL1 [HINT, HuRI, IntAct; PMID 33961781, 25416956, 32296183]; FOSL2 [HINT, HuRI, IntAct; PMID 33961781, 25416956, 27107012, 32296183]; KRT40 [HuRI, IntAct; PMID 25416956, 32296183]; KRTAP10-11 [HuRI, IntAct; PMID 25416956, 32296183]; KRTAP10-5 [HuRI, IntAct; PMID 25416956, 32296183]; KRTAP10-7 [HINT, IntAct; PMID 36949045, 25416956]; KRTAP10-8 [HuRI, IntAct; PMID 25416956, 32296183]; KRTAP10-9 [HuRI, IntAct; PMID 25416956, 32296183]; KRTAP3-2 [HuRI, IntAct; PMID 25416956, 32296183]; KRTAP4-12 [HuRI, IntAct; PMID 25416956, 32296183]; KRTAP4-2 [HuRI, IntAct; PMID 25416956, 32296183]; KRTAP5-6 [HuRI, IntAct; PMID 25416956, 32296183]; KRTAP9-2 [HuRI, IntAct; PMID 25416956, 32296183]; MDFI [HuRI, IntAct; PMID 25416956, 27107012, 32296183]; RGS20 [HuRI, IntAct; PMID 25416956, 32296183]; SPRED1 [HuRI, IntAct; PMID 32296183, 32814053]; SPRY1 [HuRI, IntAct; PMID 25416956, 32296183]; TRAF2 [HuRI, IntAct; PMID 25416956, 32296183]; TRIM42 [HuRI, IntAct; PMID 32296183]

Intercellular roles and location: intracellular